# RAD51 (RAD51 recombinase)

Organism: Homo sapiens
Source: OmniPath curated transcription factor targets

Targets, with the resources that list them (1):
- SP1 (Sp1 transcription factor): TRRUST; PMID 18769160
